Paper: PMC1862818
Pathway figure: Dysfunction of Amyloid Precursor Protein Signaling in Neurons Leads to DNA Synthesis and Apoptosis
